Pathway: peptidoglycan biosynthesis
Organism: Escherichia coli O17:K52:H18 (strain UMN026 / ExPEC)

Class: Cell wall biogenesis

Member: Phospho-N-acetylmuramoyl-pentapeptide-transferase, gene mraY (ECUMN_0087), UniProt B7N7W0, EC 2.7.8.13
  UDP-N-acetyl-alpha-D-muramoyl-L-alanyl-gamma-D-glutamyl-meso-2,6-diaminopimeloyl-D-alanyl-D-alanine + di-trans,octa-cis-undecaprenyl phosphate = di-trans,octa-cis-undecaprenyl diphospho-N-acetyl-alpha-D-muramoyl-L-alanyl-D-glutamyl-meso-2,6-diaminopimeloyl-D-alanyl-D-alanine + UMP [RHEA:28386]
  Cofactors: Mg(2+)
  Location: Cell inner membrane; Multi-pass membrane protein
  Evidence for the pathway: by sequence model
Member: Biosynthetic peptidoglycan transglycosylase, gene mtgA (ECUMN_3688), UniProt B7NDJ2, EC 2.4.99.28
  [GlcNAc-(1->4)-Mur2Ac(oyl-L-Ala-gamma-D-Glu-L-Lys-D-Ala-D-Ala)](n)-di-trans,octa-cis-undecaprenyl diphosphate + beta-D-GlcNAc-(1->4)-Mur2Ac(oyl-L-Ala-gamma-D-Glu-L-Lys-D-Ala-D-Ala)-di-trans,octa-cis-undecaprenyl diphosphate = [GlcNAc-(1->4)-Mur2Ac(oyl-L-Ala-gamma-D-Glu-L-Lys-D-Ala-D-Ala)](n+1)-di-trans,octa-cis-undecaprenyl diphosphate + di-trans,octa-cis-undecaprenyl diphosphate + H(+) [RHEA:23708]
  Location: Cell inner membrane; Single-pass membrane protein
  Function: Peptidoglycan polymerase that catalyzes glycan chain elongation from lipid-linked precursors.
  Evidence for the pathway: by sequence model
Member: UDP-N-acetylglucosamine 1-carboxyvinyltransferase, gene murA (ECUMN_3669), UniProt B7NDH3, EC 2.5.1.7
  phosphoenolpyruvate + UDP-N-acetyl-alpha-D-glucosamine = UDP-N-acetyl-3-O-(1-carboxyvinyl)-alpha-D-glucosamine + phosphate [RHEA:18681]
  Location: Cytoplasm
  Evidence for the pathway: by sequence model
Member: UDP-N-acetylmuramate--L-alanine ligase, gene murC (ECUMN_0091), UniProt B7N7W4, EC 6.3.2.8
  UDP-N-acetyl-alpha-D-muramate + L-alanine + ATP = UDP-N-acetyl-alpha-D-muramoyl-L-alanine + ADP + phosphate + H(+) [RHEA:23372]
  Location: Cytoplasm
  Evidence for the pathway: by sequence model
Member: UDP-N-acetylglucosamine--N-acetylmuramyl-(pentapeptide) pyrophosphoryl-undecaprenol N-acetylglucosamine transferase, gene murG (ECUMN_0090), UniProt B7N7W3, EC 2.4.1.227
  di-trans,octa-cis-undecaprenyl diphospho-N-acetyl-alpha-D-muramoyl-L-alanyl-D-glutamyl-meso-2,6-diaminopimeloyl-D-alanyl-D-alanine + UDP-N-acetyl-alpha-D-glucosamine = di-trans,octa-cis-undecaprenyl diphospho-[N-acetyl-alpha-D-glucosaminyl-(1->4)]-N-acetyl-alpha-D-muramoyl-L-alanyl-D-glutamyl-meso-2,6-diaminopimeloyl-D-alanyl-D-alanine + UDP + H(+) [RHEA:31227]
  Location: Cell inner membrane; Peripheral membrane protein; Cytoplasmic side
  Function: Cell wall formation. Catalyzes the transfer of a GlcNAc subunit on undecaprenyl-pyrophosphoryl-MurNAc-pentapeptide (lipid intermediate I) to form undecaprenyl-pyrophosphoryl-MurNAc-(pentapeptide)GlcNAc (lipid intermediate II).
  Evidence for the pathway: by sequence model
